Pathway figure: Action of advanced therapies for Crohn’s disease
Paper: Positioning of advanced therapies in patients with moderate-to-severe Crohn’s disease. Tian Yu Qiu, et al. Singapore Med J. 2026 May;67(5). PMC13327688, F1

Caption: Mechanism of action of advanced therapies for Crohn’s disease. (1) Antigen encounter and activation of antigen-presenting cells (APCs) (dendritic cells, macrophages). JAKi (Janus kinase inhibitor) reduces APC cytokine output by blocking the JAK– STAT (signal transducer and activator of transcription) signalling pathway, which is essential for APC maturation, activation and survival. (2) T cell differentiation and activation: APC migrates into mesenteric lymph nodes and/or mucosal lymphoid follicles and induces the differentiation of naive T cells into effector T cells, which leave the lymph node via efferent lymphatic vessels into blood stream. Anti-IL-23p19 blocks IL-23, anti-IL-12/23p40 blocks IL-12 and IL-23, and JAKi blocks signalling of IL-6. (3) Gut homing: Mature effector T cells migrate into intestinal tissue via gut-specific integrin/cell adhesion molecule interactions. Lymphocytes express integrin α4β7 and bind to MAdCAM-1 (mucosal vascular addressin cell adhesion molecule 1) on endothelium of intestinal venules, migrating into intestinal mucosa. (4) Effector phase: Activated T cells + macrophages produce TNF-alpha, IL-6, IL-17, interferon-γ. Anti-TNF neutralises TNF-α and JAKi blocks intracellular JAK–STAT signalling. IL: interleukin, TNF: tumour necrosis factor [Created in BioRender.com]
